Curated chemical-gene interactions, Comparative Toxicogenomics Database
Organism: Homo sapiens

The compound binds to protein:
- PPARA, PPARD, PPARG, RXRA, RXRB, RXRG (PMID 23843199)
- NR1I3 (PMID 25938866)

The compound analog binds to protein:
- ESR1, ESR2 (PMID 15464722)
- NR1I3 (PMID 25938866)

The compound results in decreased activity of protein:
- HSD11B2 (PMID 19786001)

The compound results in increased activity of protein:
- NR1I3 (PMID 28927721)

Compound: di-n-propylphthalate (MeSH C106479)
